AME1 (SGD:S000000415)
GO-CAM causal activity model. Organism: Saccharomyces cerevisiae S288C.

Annotated activities:
- AME1 acts in attachment of spindle microtubules to kinetochore (input OKP1) [physical interaction: PMID 14633972]
- AME1 acts in protein localization to kinetochore [mutant phenotype: PMID 19597337]
- AME1 acts in attachment of spindle microtubules to kinetochore (input MCM21) [physical interaction: PMID 14633972]
- AME1 has no recorded molecular function [no data found: GO_REF:0000015]
- AME1 acts in attachment of spindle microtubules to kinetochore [direct assay: PMID 14633972]
- AME1 acts in attachment of spindle microtubules to kinetochore (input CTF19) [physical interaction: PMID 14633972]
Other statements:
- AME1 (located in cytoplasm) [high throughput direct assay: PMID 22842922]
- AME1 (located in kinetochore) [direct assay: PMID 14633972]
- AME1 (located in nucleus) [high throughput direct assay: PMID 22842922]
- AME1 (located in spindle pole body) [high throughput direct assay: PMID 22842922]
- AME1 (part of COMA complex) [direct assay: PMID 14633972]